ZNF212 (zinc finger protein 212)
Signalling relations curated in SPIKE. Organism: Homo sapiens.

Interacts with: RND1 (Y2H) [PMID 18255255]; GNL1 (Y2H) [PMID 18255255]; ZNF331 (Y2H) [PMID 18255255]; NFKBIA (Y2H) [PMID 18255255]; ZNF3 (Y2H) [PMID 18255255]; ZNF212 (Y2H) [PMID 18255255]; ZNF212 (Y2H) [PMID 18255255]; NKX2-3 (Y2H) [PMID 18255255]; DPF2 (Y2H) [PMID 18255255]; SAP30BP (Y2H) [PMID 18255255]; FHL2 (Y2H) [PMID 18255255]; DUSP6 (Y2H) [PMID 18255255]; CREB3L2 (Y2H) [PMID 18255255]; OPRPN (Y2H) [PMID 18255255]; ATF2 (Y2H) [PMID 18255255]